A KEGG ortholog group

[Diseases]
- Spondylocostal dysostosis (H00517)

[Functional classification]
- KEGG Orthology (KO) > Brite Hierarchies > Protein families: genetic information processing > Transcription factors
- KEGG Orthology (KO) > Brite Hierarchies > Protein families: genetic information processing > Messenger RNA biogenesis
- Transcription factors > Eukaryotic type > Other transcription factors > T-box
- Messenger RNA biogenesis > Eukaryotic type > mRNA surveillance and transport factors > Factors involved in mRNA localization > Factors that have mRNA localization signals

Name of this ortholog: T-box protein 6
KEGG ortholog K10180
Symbol: TBX6

[Genes in model organisms]
- Homo sapiens (human): TBX6
- Mus musculus (house mouse): Tbx6
- Drosophila melanogaster (fruit fly): Doc3, Doc1, Doc2
- Rattus norvegicus (rat): Tbx6
- Danio rerio (zebrafish): tbx6, tbx16

[References]
- Hadjantonakis AK et al. Tbx6 regulates left/right patterning in mouse embryos through effects on nodal cilia and perinodal signaling. PLoS One 3:e2511 (2008) doi:10.1371/journal.pone.0002511
